Organisms with evidence: Cupriavidus pinatubonensis JMP134
Source: MetaCyc
The source copy stores no step order; order and directions below are inferred from shared metabolites.

Reactions in order:
1. (2S)-3-sulfopropanediol + NADP+ => 1-hydroxy-2-oxo-3-sulfopropane + NADPH + H+ (EC 1.1.1.-)
   enzyme: (S)-sulfopropanediol 2-dehydrogenase [Ralstonia eutropha], encoded by hpsO (Q46N54)
2. 1-hydroxy-2-oxo-3-sulfopropane + NADH + H+ => (2R)-3-sulfopropanediol + NAD+ (EC 1.1.1.-)
   enzyme: (R)-sulfopropanediol 2-dehydrogenase [Ralstonia eutropha], encoded by hpsP (Q46N56)
3. (2R)-3-sulfopropanediol + 2 NAD+ + H2O => (2R)-3-sulfolactate + 2 NADH + 3 H+ (EC 1.1.1.308)
   enzyme: sulfopropanediol 3-dehydrogenase [Ralstonia eutropha], encoded by hpsN (Reut_C6092)

Genes (3): hpsO, hpsP, hpsN

Pathway name: 3-sulfopropanediol degradation I

Identifier: PWY-6634
Synonyms: DHPS degradation,2,3-dihydroxypropane-1-sulfonate degradation
Pathway class: 3-Sulfopropanediol Degradation
Expected taxonomic range: Bacteria
